MNXR168208: tRNA 2-selenouridine synthase

Reaction: (2E)-geranyl diphosphate (MNXM100) + 5-methylaminomethyl-2-thiouridine(34) in tRNA (MNXM1089959) + selenophosphate (MNXM1339) + H2O (WATER) = 5-methylaminomethyl-2-selenouridine(34) in tRNA (MNXM1089960) + diphosphate (MNXM11) + (2E)-thiogeraniol (MNXM747298) + phosphate (MNXM9)
Not balanced or not checked.
Compounds:
- (2E)-geranyl diphosphate (MNXM100; chebi:58057), C10H17O7P2, charge -3, SMILES CC(C)=CCC/C(C)=C/COP(=O)([O-])OP(=O)([O-])[O-]
- 5-methylaminomethyl-2-thiouridine(34) in tRNA (MNXM1089959; rheaG:10195)
- selenophosphate (MNXM1339; chebi:16144), O3PSe, charge -3, SMILES [O-]P([O-])([O-])=[Se]
- H2O (WATER; mnx:WATER), H2O, charge 0, SMILES [H]O[H]
- 5-methylaminomethyl-2-selenouridine(34) in tRNA (MNXM1089960; rheaG:10196)
- diphosphate (MNXM11; chebi:33019), HO7P2, charge -3, SMILES [H]OP(=O)([O-])OP(=O)([O-])[O-]
- (2E)-thiogeraniol (MNXM747298; chebi:143703), C10H18S, charge 0, SMILES CC(C)=CCC/C(C)=C/CS
- phosphate (MNXM9; chebi:43474), HO4P, charge -2, SMILES [H]OP(=O)([O-])[O-]
EC numbers: 2.9.1.3 (tRNA 2-selenouridine synthase)

The same reaction in each source database:
- Rhea 42716: 5-methylaminomethyl-2-thiouridine(34) in tRNA + selenophosphate + (2E)-geranyl diphosphate + H2O + H(+) = 5-methylaminomethyl-2-selenouridine(34) in tRNA + (2E)-thiogeraniol + phosphate + diphosphate
